Curated model of A. baumannii AB5075 (BioModels MODEL2406250009): Biosynthesis of unsaturated fatty acids
Organism: Acinetobacter baumannii AB5075
3 reactions and 3 genes.
The model assigns no subsystems; reactions are grouped by the KEGG pathway of their KEGG reaction, so a group may be only a fragment of its pathway.

1. 3-hydroxyacyl-[acyl-carrier-protein] dehydratase (n-C18:0) (3HAD180), EC 4.2.1.61, 2.3.1.-, 4.2.1.-
   (R)-3-Hydroxyoctadecanoyl-[acyl-carrier protein] → H2O + Trans-octadec-2-enoyl-[acyl-carrier protein]  (cytosol)
   Genes: ABUW_1744
   KEGG R07764; MetaNetX MNXR94883

2. Fatty-acid-CoA thioesterase (hexadecanoate) (FACOAE160), EC 3.1.2.22, 3.1.2.2
   H2O + Palmitoyl-CoA (n-C16:0CoA) → CoA + H+ + Hexadecanoate (n-C16:0)  (cytosol)
   Genes: ABUW_0396 or ABUW_2966
   Rhea 16645, 16646; KEGG R01274; MetaNetX MNXR99131

3. Fatty-acid-CoA thioesterase (octadecanoate) (FACOAE180), EC 3.1.2.2
   H2O + Stearoyl-CoA (n-C18:0CoA) → CoA + H+ + Octadecanoate (n-C18:0)  (cytosol)
   Genes: ABUW_0396
   Rhea 30139, 30140; KEGG R08174; MetaNetX MNXR99133